MNXR196560: reaction in the MetaNetX namespace

Reaction: UDP + aloenin + H(+) = UDP-alpha-D-glucose + 6-(2,4-dihydroxy-6-methylphenyl)-4-methoxypyran-2-one
Mass and charge balanced.
Compounds:
- UDP (MNXM1102128; chebi:58223), C9H11N2O12P2, charge -3, SMILES O=C1C=CN([C@@H]2O[C@H](COP(=O)([O-])OP(=O)([O-])[O-])[C@@H](O)[C@H]2O)C(=O)N1
- aloenin (MNXM15834; chebi:176869), C19H22O10, charge 0, SMILES COC1=CC(=O)OC(C2=C(C)C=C(O)C=C2O[C@@H]2O[C@H](CO)[C@@H](O)[C@H](O)[C@H]2O)=C1
- H(+) (MNXM1; mnx:PROTON), H, charge 1, SMILES [H+]
- UDP-alpha-D-glucose (MNXM1364019; chebi:58885), C15H22N2O17P2, charge -2, SMILES O=C1C=CN([C@@H]2O[C@H](COP(=O)([O-])OP(=O)([O-])O[C@H]3O[C@H](CO)[C@@H](O)[C@H](O)[C@H]3O)[C@@H](O)[C@H]2O)C(=O)N1
- 6-(2,4-dihydroxy-6-methylphenyl)-4-methoxypyran-2-one (MNXM1560119; metacycM:CPD-26561), C13H12O5, charge 0, SMILES COC1=CC(=O)OC(C2=C(C)C=C(O)C=C2O)=C1
EC numbers: 2.4.1

The same reaction in each source database:
- MetaCyc RXN-10729: UDP-alpha-D-glucose + 6-(2,4-dihydroxy-6-methylphenyl)-4-methoxypyran-2-one => aloenin + UDP + H+
